Dlx3 (MGI:MGI:94903)
GO-CAM causal activity model. Organism: Mus musculus.

Annotated activities:
- Dlx3 has DNA-binding transcription activator activity, RNA polymerase II-specific; occurs in SO:0001668 [PMID 22351765]
- Dlx3 has chromatin binding [PMID 22351765]
- Dlx3 acts causally upstream of or within blood vessel development (occurs in extraembryonic vascular system) [PMID 9874789]
- Dlx3 acts causally upstream of or within odontogenesis of dentin-containing tooth [PMID 22351765]
- Dlx3 acts causally upstream of or within placenta development (results in development of extraembryonic component) [PMID 9874789]
- Dlx3 acts causally upstream of or within placenta development (results in development of extraembryonic vascular system) [PMID 9874789]
- Dlx3 acts causally upstream of or within odontoblast differentiation (occurs in molar) [PMID 22351765]
Other statements:
- Dlx3 (located in nucleus) [PMID 19796622]